Organism: Campylobacter jejuni subsp. jejuni serotype O:23/36 (strain 81-176)

Member: Elongation factor P, gene efp (CJJ81176_0576), UniProt A1VYR0
  Location: Cytoplasm
  Function: Involved in peptide bond synthesis. Stimulates efficient translation and peptide-bond synthesis on native or reconstituted 70S ribosomes in vitro. Probably functions indirectly by altering the affinity of the ribosome for aminoacyl-tRNA, thus increasing their reactivity as acceptors for peptidyl transferase.
  Evidence for the pathway: by sequence model

Pathway: polypeptide chain elongation (protein biosynthesis) in Campylobacter jejuni subsp. jejuni serotype O:23/36 (strain 81-176).
